Curated chemical-gene interactions, Comparative Toxicogenomics Database
Organism: Homo sapiens

Interactions in context:
- [CYP3A4 protein results in increased hydroxylation of nefazodone] which results in increased abundance of the compound (PMID 27485346)

Compound: hydroxynefazodone (MeSH C092333)
